EC 4.6.1.1: adenylate cyclase (BRENDA) (part 2 of 25)
Reaction: ATP = 3',5'-cyclic AMP + diphosphate

Protein (continued):
- further papers [Slotkin 2008, Wann 2009, Xu 2008, Kloster 2008, Paccani 2008, Younes 2008, Gao 2008a, Ramos 2008, Schlicker 2008, Ueda 2008, Donati 2008, Moulder 2008, Iwasato 2008, Brown 2009, Lomovatskaya 2008, Bailey 2008, Clark 2008, Martin 2009, Dwivedi 2008, Sadana 2009, Farrell 2008b, Ono 2008, Ryzhov 2009, Rhim 2008, von Hayn 2010]
- further papers [Strait 2010, Koshimizu 2010, Mou 2009, Bennun 2010, Mann 2009, Liou 2009, Oener 2010, Guo 2009, Moen 2010, Macdougall 2009, Sotomayor Perez 2010, Goettle 2009, Suryanarayana 2009, Werthmann 2009, Latini 2010, Mato 2010, Tupal 2010, Jolivel 2009, Rotte 2009, Taylor 2010, Hasanuzzaman 2010, Blount 2010, Sugano 2011, Derkach 2010, O'Brien 2011]
- further papers [Fuss 2010, Stierl 2011, Geduhn 2011, Fulcher 2010, Gao 2011, Erdorf 2011, Pinto 2011, Imber 2014, Heindorff 2012, Selwa 2014, Nikolic 2013, Salazar 2012, Kleinboelting 2014, Barott 2013, Fernandez 2017, Penzkofer 2015]
- 129:BL6 background; Mus musculus, Mus musculus 129:BL6 [Bishop 2007]
- C-57/B6 mice; Mus musculus, Mus musculus C57/B6 [Ortiz-Capisano 2007a, Ortiz-Capisano 2007b]
- C57/BL6 mice; Mus musculus, Mus musculus C57BL/6 [Rottlaender 2007]
- C57BL/6 mice; Mus musculus, Mus musculus C57BL/6 [Antoni 2006, Conti 2007, Bosier 2009]
- C57BL/6J mice; Mus musculus, Mus musculus C57/BL6J [Jackson 2009]
- C57BL/6J strain; Mus musculus, Mus musculus C57/BL6J [Kim 2006]
- PCC 6803; Synechocystis sp. [Hammer 2006]
- PCC 7120; Anabaena sp. [Hammer 2006]
- Sprague-Dawley rats; Rattus norvegicus [Piggott 2008]
- Wistar rats; Rattus norvegicus [Costa 2009, Vonk 2008]
- adult male C57BL6 mice and B1 vacuolar proton pumping ATPase deficient mice; Mus musculus [Paunescu 2008]
- alfalfa; Medicago sativa [Carricarte 1988]
- calf; Bos taurus [Wolff 1985]
- female and male 129SVJ mice; Mus musculus [Vatner 2009]
- gene AC78C; Drosophila melanogaster [Ueno 2008]
- gene ADCY6; Homo sapiens [Eyler 2008]
- gene cyaA; Bordetella sp. [Kamanova 2008]
- isoenzyme AC5; Gallus gallus [Defer 2000]
- isoenzyme AC9; Homo sapiens [Cumbay 2004]
- isoenzymes AC2 and AC4; Mus musculus [Baker 1999]
- isoenzymes AC6, AC5, AC4, AC 7 and AC 9; Rattus norvegicus [Defer 2000]
- isozyme AC10, gene ADCY10; Homo sapiens [Ichikawa 2009]
- isozyme AC5; Mus musculus [Kim 2008]
- isozyme AC6; Homo sapiens [Thangavel 2009]
- isozyme ACVI; Mus musculus [Lai 2008, Gao 2008a]
- isozymes AC-I-AC-IX; Mus musculus [Mann 2008]
- isozymes ACI-ACIX; Mus musculus [Ristori 2008]
- isozymne AC1; Mus musculus [Shan 2008]
- male Fischer 344 rats; Rattus norvegicus [Farrell 2008a]
- male Spague-Dawley rats; Rattus norvegicus [Wann 2009]
- male Wistar rats; Rattus norvegicus [Gros 2006, Antoni 2006, Sanchez 2009]
- male albino Wistar rats; Rattus norvegicus [Mostany 2008]
- male sprague-dawley rats; Rattus norvegicus [Paunescu 2008, Li 2008, Lee 2009, Davis-Taber 2008, Gao 2008b]
- several forms of the soluble isozyme, and a transmembrane isozyme; Solanum tuberosum [Lomovatskaya 2008]
- silkworm; Bombyx mori [Morishima 1978]
- strain ATCC 13032; Corynebacterium glutamicum [Cha 2010]
- strain PCC 6803; Synechocystis sp. [Masuda 2005]
- strain PCC 7120; Anabaena sp. [Tada 2001]
- strain RB50, no expression in strain 253, gene cyaA; Bordetella bronchiseptica [Buboltz 2008]
- strains Tohama and 18323, gene cyaA; Bordetella pertussis [Ohnishi 2008]
- A0A068MZJ9; Synechocystis sp. PCC 6803 [Etzl 2018]
- A0A1Y2HEJ3; Catenaria anguillulae, Catenaria anguillulae PL171 [Scheib 2018]
- A7BT71 (beta-subunit); Beggiatoa sp. PS [Lindner 2017]
- ac1 (Q8I0I1); Tetrahymena pyriformis [Weber 2003]
- ac1 (Q8I759); Paramecium tetraurelia [Weber 2003]
- ac1 (Q8I7A1); Plasmodium falciparum [Weber 2003]
- Adcy1 (O88444), Adcy5 (P84309), Adcy8 (P97490) (Adcy1 (O88444): AC1; Adcy5 (P84309): AC5; Adcy8 (P97490): AC8); Mus musculus [Krishnan 2008]
- Adcy1 (O88444), Adcy7 (P51829), Adcy5 (P84309), Adcy8 (P97490), Adcy6 (Q01341), Adcy2 (Q80TL1), Adcy3 (Q8VHH7) (isozymes AC4 and AC9; Adcy1 (O88444): AC1; Adcy7 (P51829): AC7; Adcy5 (P84309): AC5; Adcy8 (P97490): AC8; Adcy6 (Q01341): AC6; Adcy2 (Q80TL1): AC2; Adcy3 (Q8VHH7): AC3); Mus musculus [Sadana 2009]
- Adcy1 (O88444), Adcy7 (P51829), Adcy9 (P51830), Adcy5 (P84309), Adcy8 (P97490), Adcy6 (Q01341), Adcy2 (Q80TL1), Adcy3 (Q8VHH7), Adcy4 (Q91WF3) (Adcy1 (O88444): isoform Adcy1; Adcy7 (P51829): isoform Adcy7; Adcy9 (P51830): isoform Adcy9; Adcy5 (P84309): isoform Adcy5; Adcy8 (P97490): isoform Adcy8; Adcy6 (Q01341): isoform Adcy6; Adcy2 (Q80TL1): isoform Adcy2; Adcy3 (Q8VHH7): isoform Adcy3; Adcy4 (Q91WF3): isoform Adcy4); Mus musculus [Tong 2016]
- Adcy1 (O88444), Adcy8 (P97490) (Adcy1 (O88444): C57Bl/6 mice, isozyme AC1; Adcy8 (P97490): C57Bl/6 mice, isozyme AC8); Mus musculus [Zachariou 2008]
- Adcy1 (O88444), Adcy8 (P97490) (Adcy1 (O88444): adult male C57BL/6 mice, isozyme AC1; Adcy8 (P97490): adult male C57BL/6 mice, isozyme AC8); Mus musculus [Wang 2008]
- ADCY1 (P19754); Bos taurus [Diel 2008]
- ADCY1 (P19754) (isoform Adcy1); Bos taurus [Luebker 2015]
- Adcy10 (Q8C0T9); Mus musculus [Moore 2008, Marquez 2008]
- ADCY10 (Q96PN6); Homo sapiens [Schlicker 2008]
- ADCY10 (Q96PN6) (isoform Adcy10); Homo sapiens [Kleinboelting 2016]
- Adcy10 (Q9Z286); Rattus norvegicus [Buck 1999, Lomovatskaya 2008]
- Adcy10 (Q9Z286) (adult male Sprague-Dawley rats); Rattus norvegicus [Hallows 2009]
- Adcy10 (Q9Z286) (pregnant Sprague-Dawley rats); Rattus norvegicus [Moore 2008]
- Adcy3 (P21932), Adcy2 (P26769); Rattus norvegicus [Yoshimura 2006]
- ADCY5 (O95622), ADCY2 (Q08462) (ADCY5 (O95622): isoform Adcy5; ADCY2 (Q08462): isoform Adcy2); Homo sapiens [Ritt 2016]
- Adcy5 (P84309) (C57BL/6 mice); Mus musculus, Mus musculus C57BL/6 [Okumura 2008]
- Adcy5 (P84309) (isoform Adcy5); Mus musculus [Zhao 2015]

References:
[Carricarte 1988] Carricarte, V.C.; Bianchini, G.M.; Muschietti, J.P.; Tellez-Inon, M.T.; Perticari, A.; Torres, N.; Flawia, M.M. Adenylate cyclase activity in a higher plant, alfalfa (Medicago sativa) (1988), Biochem. J., 249, 807-811.
[Wolff 1985] Wolff, J.; Cook, G.H. Microtubule-associated adenylate cyclase (1985), Biochim. Biophys. Acta, 844, 34-41.
[Morishima 1978] Morishima, I. Adenylate cyclase in silkworm. Properties of the enzyme in pupal fat body (1978), J. Biochem., 84, 1495-1500.
[Defer 2000] Defer, N.; Best-Belpomme, M.; Hanoune, J. Tissue specificity and physiological relevance of various isoforms of adenylyl cyclase (2000), Am. J. Physiol., 279, F400-F416.
[Weber 2003] Weber, J.H.; Vishnyakov, A.; Hambach, K.; Schultz, A.; Schultz, J.E.; Linder, J.U. Adenylyl cyclases from Plasmodium, Paramecium and Tetrahymena are novel ion channel/enzyme fusion proteins (2003), Cell. Signal., 16, 115-125.
[Baker 1999] Baker, L.P.; Nielsen, M.D.; Impey, S.; Hacker, B.M.; Poser, S.W.; Chan, M.Y.M.; Storm, D.R. Regulation and immunohistochemical localization of bg-stimulated adenylyl cyclases in mouse hippocampus (1999), J. Neurosci., 19, 180-192.
[Cumbay 2004] Cumbay, M.G.; Watts, V.J. Novel Regulatory Properties of Human Type 9 Adenylate Cyclase (AC9) (2004), J. Pharmacol. Exp. Ther., 310, 108-115.
[Tada 2001] Tada, T.; Sekimoto, H.; Ohmori, M. Biochemical characterization of an adenylate cyclase, CyaB1, in the cyanobacterium Anabaena sp. strain PCC 7120 (2001), J. Plant Res., 114, 387-394.
[Buck 1999] Buck, J.; Sinclair, M.L.; Schapal, L.; Cann, M.J.; Levin, L.R. Cytosolic adenylyl cyclase defines a unique signaling molecule in mammals (1999), Proc. Natl. Acad. Sci. USA, 96, 79-84.
[Masuda 2005] Masuda, S.; Ono, T.a. Adenylyl cyclase activity of Cya1 from the cyanobacterium Synechocystis sp. strain PCC 6803 is inhibited by bicarbonate (2005), J. Bacteriol., 187, 5032-5035.
[Yoshimura 2006] Yoshimura, M.; Pearson, S.; Kadota, Y.; Gonzalez, C.E. Identification of ethanol responsive domains of adenylyl cyclase (2006), Alcohol. Clin. Exp. Res., 30, 1824-1832.
[Paunescu 2008] Paunescu, T.G.; Da Silva, N.; Russo, L.M.; McKee, M.; Lu, H.A.; Breton, S.; Brown, D. Association of soluble adenylyl cyclase with the V-ATPase in renal epithelial cells (2008), Am. J. Physiol. Renal Physiol., 294, F130-F138.
[Hammer 2006] Hammer, A.; Hodgson, D.R.; Cann, M.J. Regulation of prokaryotic adenylyl cyclases by CO2 (2006), Biochem. J., 396, 215-218.
[Diel 2008] Diel, S.; Beyermann, M.; Navarro Llorens, J.M.; Wittig, B.; Kleuss, C. Two Interaction Sites on Mammalian Adenylyl Cyclase Type I and II: modulation by calmodulin and Gbetagamma (2008), Biochem. J., 411, 449-456.
[Gros 2006] Gros, R.; Ding, Q.; Chorazyczewski, J.; Pickering, J.G.; Limbird, L.E.; Feldman, R.D. Adenylyl cyclase isoform-selective regulation of vascular smooth muscle proliferation and cytoskeletal reorganization (2006), Circ. Res., 99, 845-852.
[Ortiz-Capisano 2007a] Ortiz-Capisano, M.C.; Ortiz, P.A.; Harding, P.; Garvin, J.L.; Beierwaltes, W.H. Decreased intracellular calcium stimulates renin release via calcium-inhibitable adenylyl cyclase (2007), Hypertension, 49, 162-169.
[Ortiz-Capisano 2007b] Ortiz-Capisano, M.C.; Ortiz, P.A.; Harding, P.; Garvin, J.L.; Beierwaltes, W.H. Adenylyl cyclase isoform v mediates renin release from juxtaglomerular cells (2007), Hypertension, 49, 618-624.
[Bishop 2007] Bishop, G.A.; Berbari, N.F.; Lewis, J.; Mykytyn, K. Type III adenylyl cyclase localizes to primary cilia throughout the adult mouse brain (2007), J. Comp. Neurol., 505, 562-571.
[Rottlaender 2007] Rottlaender, D.; Matthes, J.; Vatner, S.F.; Seifert, R.; Herzig, S. Functional adenylyl cyclase inhibition in murine cardiomyocytes by 2(3)-O-(N-methylanthraniloyl)-guanosine 5-[gamma-thio]triphosphate (2007), J. Pharmacol. Exp. Ther., 321, 608-615.
[Antoni 2006] Antoni, F.A.; Wiegand, U.K.; Black, J.; Simpson, J. Cellular localisation of adenylyl cyclase: a post-genome perspective (2006), Neurochem. Res., 31, 287-295.
[Conti 2007] Conti, A.C.; Maas, J.W.; Muglia, L.M.; Dave, B.A.; Vogt, S.K.; Tran, T.T.; Rayhel, E.J.; Muglia, L.J. Distinct regional and subcellular localization of adenylyl cyclases type 1 and 8 in mouse brain (2007), Neuroscience, 146, 713-729.
[Kim 2006] Kim, K.S.; Lee, K.W.; Lee, K.W.; Im, J.Y.; Yoo, J.Y.; Kim, S.W.; Lee, J.K.; Nestler, E.J.; Han, P.L. Adenylyl cyclase type 5 (AC5) is an essential mediator of morphine action (2006), Proc. Natl. Acad. Sci. USA, 103, 3908-3913.
[Li 2008] Li, Y.; Descorbeth, M.; Anand-Srivastava, M.B. Role of oxidative stress in high glucose-induced decreased expression of Gialpha proteins and adenylyl cyclase signaling in vascular smooth muscle cells (2008), Am. J. Physiol. Heart Circ. Physiol., 294, H2845-H2854.
[Lee 2009] Lee, C.B.; Koh, H.C. Modification of the cardiovascular response of posterior hypothalamic adenosine A(2A) receptor stimulation by adenylate cyclase and KATP channel blockade in anesthetized rats (2009), Auton. Neurosci., 146, 70-75.
[Bosier 2009] Bosier, B.; Hermans, E.; Lambert, D.M. Concomitant activation of adenylyl cyclase suppresses the opposite influences of CB(1) cannabinoid receptor agonists on tyrosine hydroxylase expression (2009), Biochem. Pharmacol., 77, 216-227.
[Zachariou 2008] Zachariou, V.; Liu, R.; LaPlant, Q.; Xiao, G.; Renthal, W.; Chan, G.C.; Storm, D.R.; Aghajanian, G.; Nestler, E.J. Distinct roles of adenylyl cyclases 1 and 8 in opiate dependence: behavioral, electrophysiological, and molecular studies (2008), Biol. Psychiatry, 63, 1013-1021.
[Krishnan 2008] Krishnan, V.; Graham, A.; Mazei-Robison, M.S.; Lagace, D.C.; Kim, K.S.; Birnbaum, S.; Eisch, A.J.; Han, P.L.; Storm, D.R.; Zachariou, V.; Nestler, E.J. Calcium-sensitive adenylyl cyclases in depression and anxiety: behavioral and biochemical consequences of isoform targeting (2008), Biol. Psychiatry, 64, 336-343.
[Eyler 2008] Eyler, C.E.; Jackson, T.; Elliott, L.E.; De Castro, L.M.; Jonassaint, J.; Ashley-Koch, A.; Telen, M.J. beta2-Adrenergic receptor and adenylate cyclase gene polymorphisms affect sickle red cell adhesion (2008), Br. J. Haematol., 141, 105-108.
[Slotkin 2008] Slotkin, T.A.; Ryde, I.T.; Mackillop, E.A.; Bodwell, B.E.; Seidler, F.J. Adolescent nicotine administration changes the responses to nicotine given subsequently in adulthood: adenylyl cyclase cell signaling in brain regions during nicotine administration and withdrawal, and lasting effects (2008), Brain Res. Bull., 76, 522-530.
[Wann 2009] Wann, B.P.; DAnjou, B.; Bah, T.M.; Webster, H.H.; Godbout, R.; Rousseau, G. Effect of olfactory bulbectomy on adenylyl cyclase activity in the limbic system (2009), Brain Res. Bull., 79, 32-36.
[Ichikawa 2009] Ichikawa, S.; Koller, D.L.; Curry, L.R.; Lai, D.; Xuei, X.; Edenberg, H.J.; Hui, S.L.; Peacock, M.; Foroud, T.; Econs, M.J. Association of adenylate cyclase 10 (ADCY10) polymorphisms and bone mineral density in healthy adults (2009), Calcif. Tissue Int., 84, 97-102.
[Xu 2008] Xu, X.L.; Lee, R.T.; Fang, H.M.; Wang, Y.M.; Li, R.; Zou, H.; Zhu, Y.; Wang, Y. Bacterial peptidoglycan triggers Candida albicans hyphal growth by directly activating the adenylyl cyclase Cyr1p (2008), Cell Host Microbe, 4, 28-39.
[Kloster 2008] Kloster, M.M.; Hafte, T.T.; Moltzau, L.R.; Naderi, E.H.; Dahle, M.K.; Skalhegg, B.S.; Gaudernack, G.; Levy, F.O.; Naderi, S.; Blomhoff, H.K. EBV infection renders B cells resistant to growth inhibition via adenylyl cyclase (2008), Cell. Signal., 20, 1169-1178.
[Thangavel 2009] Thangavel, M.; Liu, X.; Sun, S.Q.; Kaminsky, J.; Ostrom, R.S. The C1 and C2 domains target human type 6 adenylyl cyclase to lipid rafts and caveolae (2009), Cell. Signal., 21, 301-308.
[Vatner 2009] Vatner, S.F.; Yan, L.; Ishikawa, Y.; Vatner, D.E.; Sadoshima, J. Adenylyl cyclase type 5 disruption prolongs longevity and protects the heart against stress (2009), Circ. J., 73, 195-200.
[Ueno 2008] Ueno, K.; Kidokoro, Y. Adenylyl cyclase encoded by AC78C participates in sugar perception in Drosophila melanogaster (2008), Eur. J. Neurosci., 28, 1956-1966.
[Ohnishi 2008] Ohnishi, H.; Miyake, M.; Kamitani, S.; Horiguchi, Y. The morphological changes in cultured cells caused by Bordetella pertussis adenylate cyclase toxin (2008), FEMS Microbiol. Lett., 279, 174-179.
[Costa 2009] Costa, L.; Santangelo, F.; Li Volsi, G.; Ciranna, L. Modulation of AMPA receptor-mediated ion current by pituitary adenylate cyclase-activating polypeptide (PACAP) in CA1 pyramidal neurons from rat hippocampus (2009), Hippocampus, 19, 99-109.
[Paccani 2008] Paccani, S.R.; Dal Molin, F.; Benagiano, M.; Ladant, D.; DElios, M.M.; Montecucco, C.; Baldari, C.T. Suppression of T-lymphocyte activation and chemotaxis by the adenylate cyclase toxin of Bordetella pertussis (2008), Infect. Immun., 76, 2822-2832.
[Mann 2008] Mann, L.; Heldman, E.; Shaltiel, G.; Belmaker, R.H.; Agam, G. Lithium preferentially inhibits adenylyl cyclase V and VII isoforms (2008), Int. J. Neuropsychopharmacol., 11, 533-539.
[Lai 2008] Lai, N.C.; Tang, T.; Gao, M.H.; Saito, M.; Takahashi, T.; Roth, D.M.; Hammond, H.K. Activation of cardiac adenylyl cyclase expression increases function of the failing ischemic heart in mice (2008), J. Am. Coll. Cardiol., 51, 1490-1497.
[Okumura 2008] Okumura, S.; Tsunematsu, T.; Bai, Y.; Jiao, Q.; Ono, S.; Suzuki, S.; Kurotani, R.; Sato, M.; Minamisawa, S.; Umemura, S.; Ishikawa, Y. Type 5 adenylyl cyclase plays a major role in stabilizing heart rate in response to microgravity induced by parabolic flight (2008), J. Appl. Physiol., 105, 173-179.
[Buboltz 2008] Buboltz, A.M.; Nicholson, T.L.; Parette, M.R.; Hester, S.E.; Parkhill, J.; Harvill, E.T. Replacement of adenylate cyclase toxin in a lineage of Bordetella bronchiseptica (2008), J. Bacteriol., 190, 5502-5511.
[Younes 2008] Younes, A.; Lyashkov, A.E.; Graham, D.; Sheydina, A.; Volkova, M.V.; Mitsak, M.; Vinogradova, T.M.; Lukyanenko, Y.O.; Li, Y.; Ruknudin, A.M.; Boheler, K.R.; van Eyk, J.; Lakatta, E.G. Ca2+-stimulated basal adenylyl cyclase activity localization in membrane lipid microdomains of cardiac sinoatrial nodal pacemaker cells (2008), J. Biol. Chem., 283, 14461-14468.
[Gao 2008a] Gao, M.H.; Tang, T.; Guo, T.; Miyanohara, A.; Yajima, T.; Pestonjamasp, K.; Feramisco, J.R.; Hammond, H.K. Adenylyl cyclase type VI increases Akt activity and phospholamban phosphorylation in cardiac myocytes (2008), J. Biol. Chem., 283, 33527-33535.
[Hallows 2009] Hallows, K.R.; Wang, H.; Edinger, R.S.; Butterworth, M.B.; Oyster, N.M.; Li, H.; Buck, J.; Levin, L.R.; Johnson, J.P.; Pastor-Soler, N.M. Regulation of epithelial Na+ transport by soluble adenylyl cyclase in kidney collecting duct cells (2009), J. Biol. Chem., 284, 5774-5783.
[Ramos 2008] Ramos, L.S.; Zippin, J.H.; Kamenetsky, M.; Buck, J.; Levin, L.R. Glucose and GLP-1 stimulate cAMP production via distinct adenylyl cyclases in INS-1E insulinoma cells (2008), J. Gen. Physiol., 132, 329-338.
[Kamanova 2008] Kamanova, J.; Kofronova, O.; Masin, J.; Genth, H.; Vojtova, J.; Linhartova, I.; Benada, O.; Just, I.; Sebo, P. Adenylate cyclase toxin subverts phagocyte function by RhoA inhibition and unproductive ruffling (2008), J. Immunol., 181, 5587-5597.
[Schlicker 2008] Schlicker, C.; Rauch, A.; Hess, K.C.; Kachholz, B.; Levin, L.R.; Buck, J.; Steegborn, C. Structure-based development of novel adenylyl cyclase inhibitors (2008), J. Med. Chem., 51, 4456-4464.
[Kim 2008] Kim, K.S.; Lee, K.W.; Baek, I.S.; Lim, C.M.; Krishnan, V.; Lee, J.K.; Nestler, E.J.; Han, P.L. Adenylyl cyclase-5 activity in the nucleus accumbens regulates anxiety-related behavior (2008), J. Neurochem., 107, 105-115.
[Jackson 2009] Jackson, C.R.; Chaurasia, S.S.; Zhou, H.; Haque, R.; Storm, D.R.; Michael Iuvone, P. Essential roles of dopamine D4 receptors and the type 1 adenylyl cyclase in photic control of cyclic AMP in photoreceptor cells (2009), J. Neurochem., 109, 148-157.
[Ueda 2008] Ueda, A.; Wu, C.F. Role of rut adenylyl cyclase in the ensemble regulation of presynaptic terminal excitability: reduced synaptic strength and precision in a Drosophila memory mutant (2008), J. Neurogenet., 23, 185-199.
[Shan 2008] Shan, Q.; Chan, G.C.; Storm, D.R. Type 1 adenylyl cyclase is essential for maintenance of remote contextual fear memory (2008), J. Neurosci., 28, 12864-12867.
[Donati 2008] Donati, R.J.; Dwivedi, Y.; Roberts, R.C.; Conley, R.R.; Pandey, G.N.; Rasenick, M.M. Postmortem brain tissue of depressed suicides reveals increased Gs alpha localization in lipid raft domains where it is less likely to activate adenylyl cyclase (2008), J. Neurosci., 28, 3042-3050.
[Moore 2008] Moore, S.W.; Lai Wing Sun, K.; Xie, F.; Barker, P.A.; Conti, M.; Kennedy, T.E. Soluble adenylyl cyclase is not required for axon guidance to netrin-1 (2008), J. Neurosci., 28, 3920-3924.
[Wang 2008] Wang, H.; Wu, L.J.; Zhang, F.; Zhuo, M. Roles of calcium-stimulated adenylyl cyclase and calmodulin-dependent protein kinase IV in the regulation of FMRP by group I metabotropic glutamate receptors (2008), J. Neurosci., 28, 4385-4397.
[Moulder 2008] Moulder, K.L.; Jiang, X.; Chang, C.; Taylor, A.A.; Benz, A.M.; Conti, A.C.; Muglia, L.J.; Mennerick, S. A specific role for Ca2+-dependent adenylyl cyclases in recovery from adaptive presynaptic silencing (2008), J. Neurosci., 28, 5159-5168.
[Iwasato 2008] Iwasato, T.; Inan, M.; Kanki, H.; Erzurumlu, R.S.; Itohara, S.; Crair, M.C. Cortical adenylyl cyclase 1 is required for thalamocortical synapse maturation and aspects of layer IV barrel development (2008), J. Neurosci., 28, 5931-5943.
[Brown 2009] Brown, J.T.; Kant, A.; Mailman, R.B. Rapid, semi-automated, and inexpensive radioimmunoassay of cAMP: Application in GPCR-mediated adenylate cyclase assays (2009), J. Neurosci. Methods, 177, 261-266.
[Davis-Taber 2008] Davis-Taber, R.; Baker, S.; Lehto, S.G.; Zhong, C.; Surowy, C.S.; Faltynek, C.R.; Scott, V.E.; Honore, P. Central pituitary adenylate cyclase 1 receptors modulate nociceptive behaviors in both inflammatory and neuropathic pain states (2008), J. Pain, 9, 449-456.
[Vonk 2008] Vonk, A.; Reinart, R.; Rinken, A. Modulation of adenylyl cyclase activity in rat striatal homogenate by dopaminergic receptors (2008), J. Pharmacol. Sci., 108, 63-70.
[Gao 2008b] Gao, J.; Zhang, L.; Wang, Y.; Lu, B.; Cui, H.; Fu, W.; Wang, H.; Yu, Y.; Yu, X. Antiarrhythmic effect of acupuncture pretreatment in rats subjected to simulative global ischemia and reperfusion - involvement of adenylate cyclase, protein kinase a, and L-type ca(2+) channel (2008), J. Physiol. Sci., 58, 389-396.
[Lomovatskaya 2008] Lomovatskaya, L.A.; Romanenko, A.S.; Filinova, N.V. Plant adenylate cyclases (2008), J. Recept. Signal Transduct. Res., 28, 531-542.
[Bailey 2008] Bailey, C.P.; Nicholls, R.E.; Zhang, X.L.; Zhou, Z.Y.; Mueller, W.; Kandel, E.R.; Stanton, P.K. Galpha(i2) inhibition of adenylate cyclase regulates presynaptic activity and unmasks cGMP-dependent long-term depression at Schaffer collateral-CA1 hippocampal synapses (2008), Learn. Mem., 15, 261-270.
[Farrell 2008a] Farrell, S.R.; Howlett, S.E. The age-related decrease in catecholamine sensitivity is mediated by ss(1)-adrenergic receptors linked to a decrease in adenylate cyclase activity in ventricular myocytes from male Fischer 344 rats (2008), Mech. Ageing Dev., 129, 735-744.
[Clark 2008] Clark, M.J.; Linderman, J.J.; Traynor, J.R. Endogenous regulators of G protein signaling differentially modulate full and partial mu-opioid agonists at adenylyl cyclase as predicted by a collision coupling model (2008), Mol. Pharmacol., 73, 1538-1548.
[Martin 2009] Martin, A.C.; Willoughby, D.; Ciruela, A.; Ayling, L.J.; Pagano, M.; Wachten, S.; Tengholm, A.; Cooper, D.M. Capacitative Ca2+ entry via Orai1 and STIM1 regulates adenylyl cyclase type 8 (2009), Mol. Pharmacol., 75, 830-842.
[Ristori 2008] Ristori, C.; Ferretti, M.E.; Pavan, B.; Cervellati, F.; Casini, G.; Catalani, E.; Dal Monte, M.; Biondi, C. Adenylyl cyclase/cAMP system involvement in the antiangiogenic effect of somatostatin in the retina. Results from transgenic mice (2008), Neurochem. Res., 33, 1247-1255.
[Sanchez 2009] Sanchez, G.; Colettis, N.; Vazquez, P.; Cervenansky, C.; Aguirre, A.; Quillfeldt, J.A.; Jerusalinsky, D.; Kornisiuk, E. Muscarinic inhibition of hippocampal and striatal adenylyl cyclase is mainly due to the M(4) receptor (2009), Neurochem. Res., 34, 1363-1371.
[Mostany 2008] Mostany, R.; Diaz, A.; Valdizan, E.M.; Rodriguez-Munoz, M.; Garzon, J.; Hurle, M.A. Supersensitivity to mu-opioid receptor-mediated inhibition of the adenylyl cyclase pathway involves pertussis toxin-resistant Galpha protein subunits (2008), Neuropharmacology, 54, 989-997.
[Dwivedi 2008] Dwivedi, Y.; Pandey, G.N. Adenylyl cyclase-cyclicAMP signaling in mood disorders: Role of the crucial phosphorylating enzyme protein kinase A (2008), Neuropsychiatr. Disease Treat., 4, 161-176.
[Sadana 2009] Sadana, R.; Dessauer, C.W. Physiological roles for G protein-regulated adenylyl cyclase isoforms: insights from knockout and overexpression studies (2009), Neurosignals, 17, 5-22.
[Farrell 2008b] Farrell, J.; Ramos, L.; Tresguerres, M.; Kamenetsky, M.; Levin, L.R.; Buck, J. Somatic soluble adenylyl cyclase isoforms are unaffected in Sacy tm1Lex/Sacy tm1Lex knockout mice (2008), PLoS ONE, 3, e3251.
[Ono 2008] Ono, T.; Cabrita-Santos, L.; Leitao, R.; Bettiol, E.; Purcell, L.A.; Diaz-Pulido, O.; Andrews, L.B.; Tadakuma, T.; Bhanot, P.; Mota, M.M.; Rodriguez, A. Adenylyl cyclase alpha and cAMP signaling mediate Plasmodium sporozoite apical regulated exocytosis and hepatocyte infection (2008), PLoS Pathog., 4, e1000008.
[Piggott 2008] Piggott, L.A.; Bauman, A.L.; Scott, J.D.; Dessauer, C.W. The A-kinase anchoring protein Yotiao binds and regulates adenylyl cyclase in brain (2008), Proc. Natl. Acad. Sci. USA, 105, 13835-13840.
[Ryzhov 2009] Ryzhov, S.; Zaynagetdinov, R.; Goldstein, A.E.; Matafonov, A.; Biaggioni, I.; Feoktistov, I. Differential role of the carboxy-terminus of the A(2B) adenosine receptor in stimulation of adenylate cyclase, phospholipase Cbeta, and interleukin-8 (2009), Purinergic Signal., 5, 289-298.
[Rhim 2008] Rhim, J.H.; Jang, I.S.; Song, K.Y.; Ha, M.K.; Cho, S.C.; Yeo, E.J.; Park, S.C. Lysophosphatidic acid and adenylyl cyclase inhibitor increase proliferation of senescent human diploid fibroblasts by inhibiting adenosine monophosphate-activated protein kinase (2008), Rejuvenation Res., 11, 781-792.
[Marquez 2008] Marquez, B.; Suarez, S.S. Soluble adenylyl cyclase is required for activation of sperm but does not have a direct effect on hyperactivation (2008), Reprod. Fertil. Dev., 20, 247-252.
[von Hayn 2010] von Hayn, K.; Werthmann, R.C.; Nikolaev, V.O.; Hommers, L.G.; Lohse, M.J.; Buenemann, M. Gq-mediated Ca2+ signals inhibit adenylyl cyclases 5/6 in vascular smooth muscle cells (2010), Am. J. Physiol. Cell Physiol., 298, C324-C332.
[Strait 2010] Strait, K.A.; Stricklett, P.K.; Chapman, M.; Kohan, D.E. Characterization of vasopressin-responsive collecting duct adenylyl cyclases in the mouse (2010), Am. J. Physiol. Renal Physiol., 298, F859-F867.
[Cha 2010] Cha, P.H.; Park, S.Y.; Park, S.Y.; Moon, M.W.; Subhadra, B.; Oh, T.K.; Kim, E.; Kim, J.F.; Lee, J.K. Characterization of an adenylate cyclase gene (cyaB) deletion mutant of Corynebacterium glutamicum ATCC 13032 (2010), Appl. Microbiol. Biotechnol., 85, 1061-1068.
[Koshimizu 2010] Koshimizu, T.A.; Tsuchiya, H.; Tsuda, H.; Fujiwara, Y.; Shibata, K.; Hirasawa, A.; Tsujimoto, G.; Fujimura, A. Inhibition of heat shock protein 90 attenuates adenylate cyclase sensitization after chronic morphine treatment (2010), Biochem. Biophys. Res. Commun., 392, 603-607.
[Mou 2009] Mou, T.C.; Masada, N.; Cooper, D.M.; Sprang, S.R. Structural basis for inhibition of mammalian adenylyl cyclase by calcium (2009), Biochemistry, 48, 3387-3397.
[Bennun 2010] Bennun, A. Characterization of the norepinephrine-activation of adenylate cyclase suggests a role in memory affirmation pathways Overexposure to epinephrine inactivates adenylate cyclase, a causal pathway for stress-pathologies (2010), BioSystems, 100, 87-93.
[Mann 2009] Mann, L.; Heldman, E.; Bersudsky, Y.; Vatner, S.F.; Ishikawa, Y.; Almog, O.; Belmaker, R.H.; Agam, G. Inhibition of specific adenylyl cyclase isoforms by lithium and carbamazepine, but not valproate, may be related to their antidepressant effect (2009), Bipolar. Disord., 11, 885-896.
[Liou 2009] Liou, J.T.; Liu, F.C.; Mao, C.C.; Hsin, S.T.; Lui, P.W. Adenylate cyclase inhibition attenuates neuropathic pain but lacks pre-emptive effects in rats (2009), Can. J. Anesth., 56, 763-769.
[Oener 2010] Oener, S.S.; Kaya, A.I.; Onaran, H.O.; Oezcan, G.; Ugur, O. beta2-Adrenoceptor, Gs and adenylate cyclase coupling in purified detergent-resistant, low density membrane fractions (2010), Eur. J. Pharmacol., 630, 42-52.
[Guo 2009] Guo, Y.L.; Mayer, H.; Vollmer, W.; Dittrich, D.; Sander, P.; Schultz, A.; Schultz, J.E. Polyphosphates from Mycobacterium bovis--potent inhibitors of class III adenylate cyclases (2009), FEBS J., 276, 1094-1103.
[Moen 2010] Moen, S.T.; Blumentritt, C.A.; Slater, T.M.; Patel, S.D.; Tutt, C.B.; Estrella-Jimenez, M.E.; Pawlik, J.; Sower, L.; Popov, V.L.; Schein, C.H.; Gilbertson, S.R.; Peterson, J.W.; Torres, A.G. Testing the efficacy and toxicity of adenylyl cyclase inhibitors against enteric pathogens using in vitro and in vivo models of infection (2010), Infect. Immun., 78, 1740-1749.
[Macdougall 2009] Macdougall, D.A.; Wachten, S.; Ciruela, A.; Sinz, A.; Cooper, D.M. Separate elements within a single IQ-like motif in adenylyl cyclase type 8 impart Ca2+/calmodulin binding and autoinhibition (2009), J. Biol. Chem., 284, 15573-15588.
[Sotomayor Perez 2010] Sotomayor Perez, A.C.; Karst, J.C.; Davi, M.; Guijarro, J.I.; Ladant, D.; Chenal, A. Characterization of the regions involved in the calcium-induced folding of the intrinsically disordered RTX motifs from the Bordetella pertussis adenylate cyclase toxin (2010), J. Mol. Biol., 397, 534-549.
[Goettle 2009] Goettle, M.; Geduhn, J.; Koenig, B.; Gille, A.; Hoecherl, K.; Seifert, R. Characterization of mouse heart adenylyl cyclase (2009), J. Pharmacol. Exp. Ther., 329, 1156-1165.
[Suryanarayana 2009] Suryanarayana, S.; Goettle, M.; Huebner, M.; Gille, A.; Mou, T.C.; Sprang, S.R.; Richter, M.; Seifert, R. Differential inhibition of various adenylyl cyclase isoforms and soluble guanylyl cyclase by 2,3-O-(2,4,6-trinitrophenyl)-substituted nucleoside 5-triphosphates (2009), J. Pharmacol. Exp. Ther., 330, 687-695.
[Werthmann 2009] Werthmann, R.C.; von Hayn, K.; Nikolaev, V.O.; Lohse, M.J.; Buenemann, M. Real-time monitoring of cAMP levels in living endothelial cells: thrombin transiently inhibits adenylyl cyclase 6 (2009), J. Physiol., 587, 4091-4104.
[Latini 2010] Latini, S.; Chiarpotto, M.; Muciaccia, B.; Vaccari, S.; Barberi, M.; Guglielmo, M.C.; Stefanini, M.; Cecconi, S.; Canipari, R. Inhibitory effect of pituitary adenylate cyclase activating polypeptide on the initial stages of rat follicle development (2010), Mol. Cell. Endocrinol., 320, 34-44.
[Mato 2010] Mato, S.; Vidal, R.; Castro, E.; Diaz, A.; Pazos, A.; Valdizan, E.M. Long-term fluoxetine treatment modulates cannabinoid type 1 receptor-mediated inhibition of adenylyl cyclase in the rat prefrontal cortex through 5-hydroxytryptamine 1A receptor-dependent mechanisms (2010), Mol. Pharmacol., 77, 424-434.
[Tupal 2010] Tupal, S.; Faingold, C. Inhibition of adenylyl cyclase in amygdala blocks the effect of audiogenic seizure kindling in genetically epilepsy-prone rats (2010), Neuropharmacology, 59, 107-111.
[Jolivel 2009] Jolivel, V.; Basille, M.; Aubert, N.; de Jouffrey, S.; Ancian, P.; Le Bigot, J.F.; Noack, P.; Massonneau, M.; Fournier, A.; Vaudry, H.; Gonzalez, B.J.; Vaudry, D. Distribution and functional characterization of pituitary adenylate cyclase-activating polypeptide receptors in the brain of non-human primates (2009), Neuroscience, 160, 434-451.
[Rotte 2009] Rotte, C.; Krach, C.; Balfanz, S.; Baumann, A.; Walz, B.; Blenau, W. Molecular characterization and localization of the first tyramine receptor of the American cockroach (Periplaneta americana) (2009), Neuroscience, 162, 1120-1133.
[Taylor 2010] Taylor, M.; Grundt, P.; Griffin, S.A.; Newman, A.H.; Luedtke, R.R. Dopamine D3 receptor selective ligands with varying intrinsic efficacies at adenylyl cyclase inhibition and mitogenic signaling pathways (2010), Synapse, 64, 251-266.
[Hasanuzzaman 2010] Hasanuzzaman, M.; Yoshimura, M. Effects of straight chain alcohols on specific isoforms of adenylyl cyclase (2010), Alcohol. Clin. Exp. Res., 34, 743-749.
[Blount 2010] Blount, M. A timely characterization of vasopressin-sensitive adenylyl cyclase isoforms in the mouse inner medullary collecting duct (2010), Am. J. Physiol., 298, F857-F858.
[Sugano 2011] Sugano, Y.; Lai, N.C.; Gao, M.H.; Firth, A.L.; Yuan, J.X.; Lew, W.Y.; Hammond, H.K. Activated expression of cardiac adenylyl cyclase 6 reduces dilation and dysfunction of the pressure-overloaded heart (2011), Biochem. Biophys. Res. Commun., 405, 349-355.
[Derkach 2010] Derkach, K.; Shpakov, A.; Uspenskaya, Z.; Yudin, A. Functional characteristics of calcium-sensitive adenylyl cyclase of the infusorian Tetrahymena pyriformis (2010), Cell Tissue Biol., 4, 587-593.
[O'Brien 2011] O'Brien, E.D.; Krapf, D.; Cabada, M.O.; Visconti, P.E.; Arranz, S.E. Transmembrane adenylyl cyclase regulates amphibian sperm motility through protein kinase A activation (2011), Dev. Biol., 350, 80-88.
[Fuss 2010] Fuss, N.; Mujagic, S.; Erber, J.; Wachten, S.; Baumann, A. Biochemical properties of heterologously expressed and native adenylyl cyclases from the honeybee brain (Apis mellifera L.) (2010), Insect Biochem. Mol. Biol., 40, 573-580.
[Stierl 2011] Stierl, M.; Stumpf, P.; Udwari, D.; Gueta, R.; Hagedorn, R.; Losi, A.; Gaertner, W.; Petereit, L.; Efetova, M.; Schwarzel, M.; Oertner, T.G.; Nagel, G.; Hegemann, P. Light modulation of cellular cAMP by a small bacterial photoactivated adenylyl cyclase, bPAC, of the soil bacterium Beggiatoa (2011), J. Biol. Chem., 286, 1181-1188.
[Geduhn 2011] Geduhn, J.; Dove, S.; Shen, Y.; Tang, W.J.; Koenig, B.; Seifert, R. Bis-halogen-anthraniloyl-substituted nucleoside 5-triphosphates as potent and selective inhibitors of Bordetella pertussis adenylyl cyclase toxin (2011), J. Pharmacol. Exp. Ther., 336, 104-115.
[Fulcher 2010] Fulcher, N.B.; Holliday, P.M.; Klem, E.; Cann, M.J.; Wolfgang, M.C. The Pseudomonas aeruginosa Chp chemosensory system regulates intracellular cAMP levels by modulating adenylate cyclase activity (2010), Mol. Microbiol., 76, 889-904.
[Gao 2011] Gao, M.H.; Tang, T.; Lai, N.C.; Miyanohara, A.; Guo, T.; Tang, R.; Firth, A.L.; Yuan, J.X.; Hammond, H.K. Beneficial effects of adenylyl cyclase type 6 (AC6) expression persist using a catalytically inactive AC6 mutant (2011), Mol. Pharmacol., 79, 381-388.
[Erdorf 2011] Erdorf, M.; Seifert, R. Pharmacological characterization of adenylyl cyclase isoforms in rabbit kidney membranes (2011), Naunyn Schmiedebergs Arch. Pharmacol., 383, 357-372.
[Pinto 2011] Pinto, C.; Lushington, G.H.; Richter, M.; Gille, A.; Geduhn, J.; Koenig, B.; Mou, T.C.; Sprang, S.R.; Seifert, R. Structure-activity relationships for the interactions of 2'- and 3'-(O)-(N-methyl)anthraniloyl-substituted purine and pyrimidine nucleotides with mammalian adenylyl cyclases (2011), Biochem. Pharmacol., 82, 358-370.
[Imber 2014] Imber, A.N.; Santin, J.M.; Graham, C.D.; Putnam, R.W. A HCO3--dependent mechanism involving soluble adenylyl cyclase for the activation of Ca2+ currents in locus coeruleus neurons (2014), Biochim. Biophys. Acta, 1842, 2569-2578.
[Heindorff 2012] Heindorff, K.; Blenau, W.; Walz, B.; Baumann, O. Characterization of a Ca2+/calmodulin-dependent AC1 adenylyl cyclase in a non-neuronal tissue, the blowfly salivary gland (2012), Cell Calcium, 52, 103-112.
[Selwa 2014] Selwa, E.; Davi, M.; Chenal, A.; Sotomayor-Perez, A.C.; Ladant, D.; Malliavin, T.E. Allosteric activation of Bordetella pertussis adenylyl cyclase by calmodulin: molecular dynamics and mutagenesis studies (2014), J. Biol. Chem., 289, 21131-21141.
[Nikolic 2013] Nikolic, I.; Mitrovic, M.; Zelen, I.; Zaric, M.; Kastratovic, T.; Stanojevic, M.; Nenadovic, M.; Stojanovic, T. Inhibitory role of monovalent ions on rat brain cortex adenylyl cyclase activity (2013), J. Enzyme Inhib. Med. Chem., 28, 1061-1066.
[Salazar 2012] Salazar, E.; Bank, E.M.; Ramsey, N.; Hess, K.C.; Deitsch, K.W.; Levin, L.R.; Buck, J. Characterization of Plasmodium falciparum adenylyl cyclase-beta and its role in erythrocytic stage parasites (2012), PLoS ONE, 7, e39769.
[Kleinboelting 2014] Kleinboelting, S.; Diaz, A.; Moniot, S.; van den Heuvel, J.; Weyand, M.; Levin, L.R.; Buck, J.; Steegborn, C. Crystal structures of human soluble adenylyl cyclase reveal mechanisms of catalysis and of its activation through bicarbonate (2014), Proc. Natl. Acad. Sci. USA, 111, 3727-3732.
[Barott 2013] Barott, K.L.; Helman, Y.; Haramaty, L.; Barron, M.E.; Hess, K.C.; Buck, J.; Levin, L.R.; Tresguerres, M. High adenylyl cyclase activity and in vivo cAMP fluctuations in corals suggest central physiological role (2013), Sci. Rep., 3, 1379.
[Zhao 2015] Zhao, Z.; Babu, G.; Wen, H.; Fefelova, N.; Gordan, R.; Sui, X.; Yan, L.; Vatner, D.; Vatner, S.; Xie, L. Overexpression of adenylyl cyclase type 5 (AC5) confers a proarrhythmic substrate to the heart (2015), Am. J. Physiol., 308, H240-H249 .
[Fernandez 2017] Fernandez, S.; Cordoba, M. A membrane-associated adenylate cyclase modulates lactate dehydrogenase and creatine kinase activities required for bull sperm capacitation induced by hyaluronic acid (2017), Anim. Reprod. Sci., 179, 80-87 .
[Luebker 2015] Luebker, C.; Urbauer, R.; Moskovitz, J.; Dove, S.; Weisemann, J.; Fedorova, M.; Urbauer, J.; Seifert, R. Membranous adenylyl cyclase 1 activation is regulated by oxidation of N- and C-terminal methionine residues in calmodulin (2015), Biochem. Pharmacol., 93, 196-209 .
[Kleinboelting 2016] Kleinboelting, S.; Ramos-Espiritu, L.; Buck, H.; Colis, L.; van den Heuvel, J.; Glickman, J.F.; Levin, L.R.; Buck, J.; Steegborn, C. Bithionol potently inhibits human soluble adenylyl cyclase through binding to the allosteric activator site (2016), J. Biol. Chem., 291, 9776-9784 .
[Etzl 2018] Etzl, S.; Lindner, R.; Nelson, M.D.; Winkler, A. Structure-guided design and functional characterization of an artificial red light-regulated guanylate/adenylate cyclase for optogenetic applications (2018), J. Biol. Chem., 293, 9078-9089 .
[Lindner 2017] Lindner, R.; Hartmann, E.; Tarnawski, M.; Winkler, A.; Frey, D.; Reinstein, J.; Meinhart, A.; Schlichting, I. Photoactivation mechanism of a bacterial light-regulated adenylyl cyclase (2017), J. Mol. Biol., 429, 1336-1351 .
[Penzkofer 2015] Penzkofer, A.; Tanwar, M.; Veetil, S.; Kateriya, S. Photo-dynamics of photoactivated adenylyl cyclase TpPAC from the spirochete bacterium Turneriella parva strain HT (2015), J. Photochem. Photobiol. B, 153, 90-102 .
[Ritt 2016] Ritt, M.; Sivaramakrishnan, S. Correlation between activity and domain complementation in adenylyl cyclase demonstrated with a novel fluorescence resonance energy transfer sensor (2016), Mol. Pharmacol., 89, 407-412 .
[Scheib 2018] Scheib, U.; Broser, M.; Constantin, O.M.; Yang, S.; Gao, S.; Mukherjee, S.; Stehfest, K.; Nagel, G.; Gee, C.E.; Hegemann, P5 Rhodopsin-cyclases for photocontrol of cGMP/cAMP and 2.3 A structure of the adenylyl cyclase domain (2018), Nat. Commun., 9, 2046 .
[Tong 2016] Tong, R.; Wade, R.; Bruce, N. Comparative electrostatic analysis of adenylyl cyclase for isoform dependent regulation properties (2016), Proteins, 84, 1844-1858 .